Biosynthesis of shikimate
The effect on shikimate production by deleting iolR and metabolic engineering in PTS deficient Corynebacterium glutamicum strain. Rui Wen Ou, et al. Front Bioeng Biotechnol. 2025;13(NA). PMC12241104, F1

The biosynthesis of shikimate. (a) Chemical structure of shikimate, it has three chiral centers (b) Metabolic pathway of shikimate biosynthesis in Corynebacterium glutamicum. Black arrows represent the carbon flux. The red genes are deleted. The green genes are overexpressed. Dashed arrows represent two or more catalytic steps. Genes encoding enzymes for corresponding catalytic steps are indicated in italics. G6P, glucose-6-phosphate; F6P, fructose-6-phosphate; GAP, glyceraldehyde-3-phosphate; DHAP, 1,3-dihydroxyacetone phosphate; DHA, 1,3-dihydroxyacetone; BPG, 1,3-bisphosphoglycerate; PEP, phosphoenolpyruvate; PYR, pyruvate; AcCoA, acetyl-coenzyme A; OAA, oxaloacetate; CIT, citrate; Ru5P, ribulose-5-phosphate; R5P, ribose-5- phosphate; X5P, xylulose-5-phosphate; S7P, sedoheptulose-7-phosphate; E4P, erythrose 4-phosphate; DAHP, 3-deoxy-D-arabinoheptulosonate-7-phosphate; DHQ, 3-dehydroquinate; DHS, 3-dehydroshikimate; PCA, protocatechuate; S3P, shikimate-3-phosphate. Genes and coded enzymes: ptsGHI, phosphoenolpyruvate phosphotransferase consisting of ptsG, ptsH, and ptsI.; iolT1, myo-inositol permease; glk, glucokinase; ppgk, polyphosphate glucokinase; iolR: myo-inositol utilization transcriptional regulator; tkt, transketolase; tal, transaldolase; gapA, GAP dehydrogenase; hdpA, DHAP phosphatase; aroG S180F, DAHP synthase with amino acid point mutation S180F from E. coli; aroB, DHQ synthase; aroD, DHQ dehydratase; aroE, shikimate dehydrogenase; aroK, shikimate kinase; qsuB, DHS dehydratase; qsuD, QA/shikimate dehydrogenase

Text mining of the figure suggests these Homo sapiens genes: PTS, HDPA, TKT
